Pathway figure: Phase IV clinical trials for the treatment of non-small cell lung carcinoma (NSCLC)
Paper: Phase IV clinical trials for the treatment of non-small cell lung carcinoma (NSCLC). Yousif A. Kariri, et al. Saudi Med J. 2025 Oct;46(10). PMC12548791, F2

Caption: - Mechanism of action of drugs, A) Dacomitinib blocks the PI3K/AKT pathway and thus promotes cell apoptosis,51 B) Lorlatinib prevents both PI3K and RAS pathways, and hence enhances cell apoptosis,38 and C) Durvalumab blocks the SHP pathway, and thus prevents cell survival52
